Pathway figure: Interaction network of differentially expressed miRNAs and their targets: network construction can be divided into two components: miRNA-target and target-target interaction, and candidate miRNA targets were predicted by mRDB
Paper: miRNA Transcriptome of Hypertrophic Skeletal Muscle with Overexpressed Myostatin Propeptide. Ruheena Javed, et al. Biomed Res Int. 2014;2014:328935. PMC4131533, F8
Automatic matches of the figure's words to Homo sapiens gene names (unchecked): MIR148B, MIR23A, NOG, SMURF2, MIR425, IFNG, INHBB, BMP2, SMAD9, FST, TGFBR1, TGFBR2, RPS6KB1, ID4, SMAD3, MIR582, PPP2CB, ACVR2A, PPP2CA, TGFB2, INHBE, PITX2, RBL1, MIR199A1, SMAD2, SMAD4

Caption: (a) Interaction network of differentially expressed miRNAs and their targets: network construction can be divided into two components: miRNA-target and target-target interaction, and candidate miRNA targets were predicted by mRDB. Target-target pairs interaction were searched from STRING database. In the network yellow nodes represented miRNAs and pink nodes represented targets, red lines denote miRNA-target interaction, and blue line denotes target-target interaction. These differentially expressed miRNAs predicted to be involved in TGFbeta signaling pathway. (b) MSTN signaling in skeletal muscle and miRNAs involved in the pathway: TGFb legend binds to the activin receptor two beta which interact with the TGFBR1 and they form a receptor complex, and mature myostatin inhibited by follistatin binds to the receptor complex which in turn phosphorylates regulatory SMADs, such as SMAD2 or 3. Phosphorylated regulatory SMADs are recognized by and associated with mediator co-SMADs, such as SMAD4, and translocated into the nucleus to interact with target gene promoter cis-elements and to regulate myostatin-specific gene expression. miRNAs were predicted to regulate the genes in TGFb signaling.
